Candidate Homo sapiens genes, from OCR of the figure and alias matching: NRAS, BLM, CCND1, CCND3

Caption: Proposed model for the targeting of NRAS-mutant melanoma by ERβ ligands. In NRAS-mutant melanoma cells (BLM), ERβ agonists trigger genomic effects at the nuclear level by modulating the expression of cell cycle-related proteins and by reversing the global hypomethylation status of these cells. Moreover, it is hypothesized that activated ERβ might also exert non-genomic effects, by interfering with the PI3K/Akt signaling pathway, as previously described for different cancer cell lines expressing this receptor.
Paper: Estrogen Receptor β in Melanoma: From Molecular Insights to Potential Clinical Utility. Monica Marzagalli, et al. Front Endocrinol (Lausanne). 2016;7:140. PMC5080294, F2
Pathway figure: Proposed model for the targeting of NRAS-mutant melanoma by ERB ligands
